Receptor: P2rx1
Organism: Mus musculus
Protein name: P2X purinoceptor 1

Ligands in cell-cell communication lists:
Adenosine triphosphate: listed by MEBOCOST; metabolite receptor; PMID 24335194